ModelSEED biochemistry: compounds

L-Glutamate methylester (cpd03018): formula C6H11NO4, charge 0, mass 161.0; SMILES COC(=O)[C@@H]([NH3+])CCC(=O)[O-]; InChIKey SEWIYICDCVPBEW-BYPYZUCNSA-N; KEGG C05016
N3-Metyladenine (cpd03020): formula C6H9N5, charge 0, mass 151.0; SMILES CN1C=NC(N)c2[nH]cnc21; InChIKey ICMSBKUUXMDWAQ-UHFFFAOYSA-N; KEGG C05026
Norethindrone (cpd03021): formula C20H26O2, charge 0, mass 298.0; SMILES C#C[C@]1(O)CC[C@H]2[C@@H]3CC=C4CC(=O)CC[C@@H]4[C@H]3CC[C@@]21C; InChIKey QGQUHXSBTSDAML-XGXHKTLJSA-N; synonyms 19-Nor-17alpha-ethynyl-17beta-hydroxy-4-androsten-3-one; 19-Norethisterone; KEGG C05028
Nucleoside monophosphate (cpd03022): formula C5H9O7PR, charge -1, mass 213.0
O6-Methyl-2'-deoxyguanosine (cpd03023): formula C11H15N5O4, charge 0, mass 281.0; SMILES COc1nc(N)nc2c1ncn2[C@H]1C[C@H](O)[C@@H](CO)O1; InChIKey BCKDNMPYCIOBTA-RRKCRQDMSA-N; KEGG C05031
3-Aminophenol (cpd03026): formula C6H7NO, charge 0, mass 109.0; SMILES Nc1cccc(O)c1; InChIKey CWLKGDAVCFYWJK-UHFFFAOYSA-N; synonyms 3-Hydroxyaniline; m-Aminophenol; KEGG C05058
o-Benzosemiquinone (cpd03027): formula C6H5O2, charge 0, mass 110.0; SMILES [O]c1ccccc1O; InChIKey KQFIBEWFMDGKRQ-UHFFFAOYSA-N; synonyms 2-Hydroxyphenoxy radical; 2-benzosemiquinone; ortho-benzosemiquinone; KEGG C05060; MetaCyc CPD-12560; reaction: O2 + 4 Catechol => 2 H2O + 4 o-Benzosemiquinone (rxn36753)
Chlorsulfuron (cpd03028): formula C12H11ClN5O4S, charge -1, mass 356.0; SMILES COc1nc(C)nc(NC(=O)[N-]S(=O)(=O)c2ccccc2Cl)n1; InChIKey VJYIFXVZLXQVHO-UHFFFAOYSA-M; KEGG C05071
Imazaquin (cpd03030): formula C17H16N3O3, charge -1, mass 310.0; SMILES CC(C)C1(C)N=C(c2nc3ccccc3cc2C(=O)[O-])NC1=O; InChIKey CABMTIJINOIHOD-UHFFFAOYSA-M; KEGG C05076
Ciclosporin (cpd03033): formula C62H111N11O12, charge 0, mass 1201.0; SMILES C/C=C/CC(C)C(O)C1C(=O)NC(CC)C(=O)N(C)CC(=O)N(C)C(CC(C)C)C(=O)NC(C(C)C)C(=O)N(C)C(CC(C)C)C(=O)NC(C)C(=O)NC(C)C(=O)N(C)C(CC(C)C)C(=O)N(C)C(CC(C)C)C(=O)N(C)C(C(C)C)C(=O)N1C; InChIKey PMATZTZNYRCHOR-IMVLJIQESA-N; synonyms Cyclosporin A; Cyclosporine; KEGG C05086
delta7,24-Cholestadien-3beta-ol (cpd03036): formula C27H44O, charge 0, mass 384.0; SMILES CC(C)=CCC[C@@H](C)[C@H]1CC[C@H]2C3=CCC4C[C@@H](O)CC[C@]4(C)[C@H]3CC[C@]12C; InChIKey PKEPPDGGTSZLBL-WIMCOPAWSA-N; KEGG C05104; BiGG chlstol
Porphyrin (cpd03042): formula C20H14N4, charge 0, mass 310.0; SMILES C1=Cc2cc3ccc(cc4nc(cc5ccc(cc1n2)[nH]5)C=C4)[nH]3; InChIKey RKCAIXNGYQCCAL-CEVVSZFKSA-N; synonyms a porphyrin; KEGG C05113; MetaCyc Porphyrins
Dimethyl citraconate (cpd03050): formula C7H10O4, charge 0, mass 158.0; SMILES COC(=O)/C=C(\C)C(=O)OC; InChIKey WQEXBUQDXKPVHR-SNAWJCMRSA-N; synonyms 2-Butenedioic acid, 2-methyl-, dimethyl ester, (Z)-; 2-butenedioic acid, 2-methyl-, dimethyl ester, (Z)-; Citraconate de dimethyle; Citraconic acid dimethyl ester; Citraconic acid, dimethyl ester; Dimethyl methylmaleate; Methylmaleic acid, dimethyl ester; dimethyl-citraconate; KEGG C05126; MetaCyc DIMETHYL-CITRACONATE
(1-Ribosylimidazole)-4-acetate (cpd03053): formula C10H13N2O6-, charge -1, mass 257.0; SMILES O=C([O-])Cc1cn([C@@H]2O[C@H](CO)[C@@H](O)[C@H]2O)cn1; InChIKey AHPWEWASPTZMEK-PEBGCTIMSA-N; KEGG C05131; reaction: H2O + 1-(5-Phosphoribosyl)imidazole-4-acetate <=> Phosphate + (1-Ribosylimidazole)-4-acetate (rxn03090)
2-Hydroxy-3-[4-imidazolyl]-propanoate (cpd03054): formula C6H7N2O3, charge -1, mass 155.0
4-(beta-Acetylaminoethyl)imidazole (cpd03056): formula C7H11N3O, charge 0, mass 153.0; SMILES CC(=O)NCCc1c[nH]cn1; InChIKey XJWPISBUKWZALE-UHFFFAOYSA-N; synonyms N-Acetylhistamine; KEGG C05135; reaction: Acetyl-CoA + Histamine <=> CoA + 2 H+ + 4-(beta-Acetylaminoethyl)imidazole (rxn01551)
GDP-3,6-dideoxy-D-galactose (cpd03057): formula C16H23N5O14P2, charge -2, mass 571.0; SMILES C[C@H]1O[C@@H](OP(=O)([O-])OP(=O)([O-])OC[C@H]2O[C@@H](n3cnc4c(=O)[nH]c(N)nc43)[C@H](O)[C@@H]2O)[C@H](O)C[C@H]1O; InChIKey GRUFZTGABLSDFG-PHMHICHTSA-L; KEGG C05136
3-Aminoisobutanoate (cpd03063): formula C4H9NO2, charge 0, mass 103.0; SMILES CC(C[NH3+])C(=O)[O-]; InChIKey QCHPKSFMDHPSNR-UHFFFAOYSA-N; synonyms 3-Amino-2-methylpropanoate; 3-Aminoisobutyric acid; 3-amino-2-methylpropanoate; 3-amino-isobutanoate; 3-amino-isobutyrate; 3-amino-isobutyric acid; 3-aminoisobutanoic acid; 3-aminoisobutyrate; KEGG C05145; MetaCyc 3-AMINO-ISOBUTYRATE; reaction: H2O + 2 H+ + 3-Ureidoisobutyrate => CO2 + NH3 + 3-Aminoisobutanoate (rxn03188)
Hydantoin (cpd03064): formula C3H4N2O2, charge 0, mass 100.0; SMILES O=c1[nH]cc(O)[nH]1; InChIKey SHFCYMWGNNAKEL-UHFFFAOYSA-N; synonyms 2,4-imidazolidinedione; Glycolylurea; glycolylurea; KEGG C05146; MetaCyc HYDANTOIN; reaction: H2O + Hydantoin <=> H+ + N-carbamoyl glycine (rxn21498)
Debromoaplysiatoxin (cpd03066): formula C32H48O10, charge 0, mass 592.0; SMILES COC(CCC(C)C1O[C@]23CC(OC(=O)CC(C(C)O)OC(=O)C[C@@](O)(O2)[C@@H](C)CC3(C)C)[C@H]1C)c1cccc(O)c1; InChIKey REAZZDPREXHWNV-FNYQTHNFSA-N; KEGG C05148
Bryostatins (cpd03067): formula C47H68O17, charge 0, mass 904.0; SMILES CCC/C=C/C=C/C(=O)O[C@H]1/C(=C/C(=O)OC)C[C@H]2CC([C@@H](C)O)OC(=O)C[C@H](O)C[C@@H]3C[C@H](OC(C)=O)C(C)(C)[C@](O)(C[C@@H]4C/C(=C/C(=O)OC)C[C@H](/C=C/C(C)(C)[C@]1(O)O2)O4)O3; InChIKey MJQUEDHRCUIRLF-YCVQJEHTSA-N; synonyms Bryostatin 1; KEGG C05149
Phorbol 12-myristate 13-acetate (cpd03068): formula C36H56O8, charge 0, mass 616.0; SMILES CCCCCCCCCCCCCC(=O)O[C@@H]1[C@@H](C)[C@@]2(O)[C@@H](C=C(CO)C[C@]3(O)C(=O)C(C)=C[C@@H]23)[C@@H]2C(C)(C)[C@]12OC(C)=O; InChIKey PHEDXBVPIONUQT-RGYGYFBISA-N; synonyms 12-O-Tetradecanoylphorbol 13-acetate; 12-O-Tetradecanoylphorbol-13-acetate; 12-Tetradecanoylphorbol 13-acetate; PMA; TPA; phorbol 13-acetate 12-myristate; KEGG C05151; MetaCyc CPD-19636
7-Hydroxy-(S)-usnate (cpd03069): formula C18H15O7, charge -1, mass 343.0; SMILES CC(=O)c1c(O)c(C)c(O)c2c1OC1=CC(=O)[C-](C(C)=O)C(=O)C12C; InChIKey QNPBMERIBMEBQY-UHFFFAOYSA-N; synonyms usnate; KEGG C05153; MetaCyc CPD-25234
5-Amino-4-chloro-2-(2-hydroxymuconoyl)-3(2H)-pyridazinone (cpd03070): formula C10H6ClN3O5, charge -2, mass 283.0; SMILES Nc1cnn(C(=O)/C([O-])=C/C=C/C(=O)[O-])c(=O)c1Cl; InChIKey RXGRVLKXOCEHND-HTNNJDHISA-L; synonyms 5-Amino-4-chloro-2-(5-hydroxymuconoyl)-3(2H)-pyridazinone; 5-amino-4-chloro-2-(2-hydroxymuconoyl)pyridazin-3(2H)-one; 5-amino-4-chloro-2-(2-oxidomuconoyl)pyridazin-3(2H)-one dianion; 6-(4-amino-5-chloro-6-oxopyridazin-1(6H)-yl)-5-oxido-6-oxohexa-2,4-dienoate; KEGG C05155; MetaCyc 5-AMINO-4-CHLORO-2-2-HYDROXYMUCONOYL-3; ChEBI 58308; reaction: O2 + 5-Amino-4-chloro-2-(2,3-dihydroxyphenyl)-3(2H)-pyridazinone => 2 H+ + 5-Amino-4-chloro-2-(2-hydroxymuconoyl)-3(2H)-pyridazinone (rxn03157)
6-(2,6-Bis[N-acetyl-beta-D-glucosaminyl]-alpha-D-mannosyl)-beta-D- mannosyl-R (cpd03072): formula C28H47N2O21R, charge 0, mass 748.0; SMILES *O[C@@H]1O[C@H](CO[C@H]2O[C@H](CO[C@@H]3O[C@H](CO)[C@@H](O)[C@H](O)[C@H]3NC(C)=O)[C@@H](O)[C@H](O)[C@@H]2O[C@@H]2O[C@H](CO)[C@@H](O)[C@H](O)[C@H]2NC(C)=O)[C@@H](O)[C@H](O)[C@@H]1O; synonyms 6-(2,6-Bis[N-acetyl-beta-D-glucosaminyl]-alpha-D-mannosyl)-beta-D-mannosyl-R; KEGG C05159; reaction: UDP-N-acetylglucosamine + 6-(2-[N-Acetyl-beta-D-glucosaminyl]-alpha-D-mannosyl)-beta-D- mannosyl-R <=> UDP + H+ + 6-(2,6-Bis[N-acetyl-beta-D-glucosaminyl]-alpha-D-mannosyl)-beta-D- mannosyl-R (rxn03187)
L-Gulono-1,5-lactone (cpd03074): formula C6H10O6, charge 0, mass 178.0
O-Methyl-scyllo-inositol (cpd03075): formula C7H14O6, charge 0, mass 194.0; SMILES CO[C@H]1[C@H](O)[C@@H](O)[C@H](O)[C@@H](O)[C@@H]1O; InChIKey DSCFFEYYQKSRSV-VQPJZGIOSA-N; synonyms 1-O-methyl-scyllo-inositol; 1-O-Methyl-scyllo-inositol; KEGG C05163; MetaCyc CPD-8063
(R,S)-Tetrahydrobenzylisoquinoline (cpd03093): formula C16H18N, charge 1, mass 223.0; SMILES c1ccc(CC2[NH2+]CCc3ccccc32)cc1; InChIKey YRYCIFUZSUMAAY-UHFFFAOYSA-O; synonyms (RS)-1-Benzyl-1,2,3,4-tetrahydroisoquinoline; (RS)-1-benzyl-1,2,3,4-tetrahydroisoquinoline; 1-benzyl-1,2,3,4-tetrahydroisoquinoline; 1-benzyl-1,2,3,4-tetrahydroisoquinolinium; KEGG C05201; MetaCyc RS-TETRAHYDROBENZYLISOQUINOLINE; ChEBI 57902; reaction: S-Adenosyl-L-methionine + (R,S)-Tetrahydrobenzylisoquinoline <=> S-Adenosyl-homocysteine + H+ + N-Methyl-(R,S)-tetrahydrobenzylisoquinoline (rxn03226)
(S)-Tetrahydroprotoberberine (cpd03096): formula C17H18N, charge 1, mass 235.0; SMILES c1ccc2c(c1)C[C@H]1c3ccccc3CC[NH+]1C2; InChIKey BRLDZKPJJNASGG-KRWDZBQOSA-O; synonyms (S)-7,8,13,14-Tetrahydroprotoberberine; (S)-7,8,13,14-tetrahydroprotoberberine; KEGG C05204; MetaCyc S-781314-TETRAHYDROPROTOBERBERINE; reaction: S-Adenosyl-L-methionine + (S)-Tetrahydroprotoberberine <=> S-Adenosyl-homocysteine + H+ + cis-N-Methyl-(S)-7,8,13,14-tetrahydroprotoberberine (rxn03229)
N-Carbamoyl-D-amino acid (cpd03101): formula C3H4N2O3R, charge -1, mass 117.0; SMILES *[C@@H](NC(N)=O)C(=O)[O-]; synonyms an N-carbamoyl-D-amino acid; KEGG C05226; ChEBI 85602; reaction: H2O + 2 H+ + N-Carbamoyl-D-amino acid <=> CO2 + NH3 + D-Amino acid (rxn06123)
Phaseollidin hydrate (cpd03102): formula C20H22O5, charge 0, mass 342.0; SMILES CC(C)(O)CCc1c(O)ccc2c1O[C@H]1c3ccc(O)cc3OC[C@@H]21; InChIKey KSSHIKBOZWMDTR-KXBFYZLASA-N; synonyms (6aR,11aR)-10-(3-hydroxy-3-methylbutyl)-6a,11a-dihydro-6H-[1]benzofuro[3,2-c]chromene-3,9-diol; phaseollidin-hydrate; KEGG C05229; MetaCyc PHASEOLLIDIN-HYDRATE; ChEBI 17465; reaction: Phaseollidin hydrate <=> H2O + Phaseollidin (rxn03233)
2-Amino-4-oxo-4-alpha-hydroxy-6-(erythro-1',2',3'-Tri- hydroxypropyl)-5,6,7,8-tetrahydroxypterin (cpd03109): formula C9H15N5O8, charge 0, mass 321.0; SMILES Nc1nc2c(c(=O)[nH]1)N(O)C(O)(C(O)C(O)CO)C(O)N2O; InChIKey XWORXFNMQCQKKK-UHFFFAOYSA-N; synonyms 2-Amino-4-oxo-4-alpha-hydroxy-6-(erythro-1',2',3'-Tri-hydroxypropyl)-5,6,7,8-tetrahydroxypterin; 2-amino-4-oxo-4-alpha-hydroxy-6-(erythro-1',2',3'-trihydroxypropyl)-5,6, 7,8-tetrahydroxypterin; KEGG C05252; MetaCyc 2-AMINO-4-OXO-4-ALPHA-HYDROXY-
2-Amino-4-oxo-6-(1',2',3'-trihydroxypropyl)-diquinoid-7,8- dihydroxypterin (cpd03110): formula C9H15N5O6, charge 0, mass 289.0; SMILES Nc1nc2c(c(=O)[nH]1)NC(C(O)C(O)CO)C(O)N2O; InChIKey KQZRTOGFDRQBSR-UHFFFAOYSA-N; synonyms 2-Amino-4-oxo-6-(1',2',3'-trihydroxypropyl)-diquinoid-7,8-dihydroxypterin; 2-amino-4-oxo-6-(1',2',3'-trihydroxypropyl)-diquinoid-7,8-dihydroxypterin; KEGG C05253; MetaCyc 2-AMINO-4-OXO-6-123-TRIHYDROXYPROP
2-Amino-4-oxo-6-(erythro-1',2',3'-trihydroxypropyl)-7,8- dihydroxypteridine triphosphate (cpd03111): formula C9H13N5O15P3, charge -3, mass 524.0; reaction: 3 H2O + 2-Amino-4-oxo-6-(erythro-1',2',3'-trihydroxypropyl)-7,8- dihydroxypteridine triphosphate <=> 3 Phosphate + 2-Amino-4-oxo-6-(1',2'-dioxoprolyl)-7,8-dihydroxypteridine (rxn03237)
2-Amino-4-oxo-6-(1',2'-dioxoprolyl)-7,8-dihydroxypteridine (cpd03112): formula C9H8N5O5, charge -1, mass 267.0; SMILES CC(=O)C(=O)[C-]1Nc2c(nc(N)[nH]c2=O)N(O)C1=O; InChIKey DJSKICSYFYDAPR-UHFFFAOYSA-N; MetaCyc 2-AMINO-ETCETERA-DIHYDROXYPTERIDINE; reaction: 3 H2O + 2-Amino-4-oxo-6-(erythro-1',2',3'-trihydroxypropyl)-7,8- dihydroxypteridine triphosphate <=> 3 Phosphate + 2-Amino-4-oxo-6-(1',2'-dioxoprolyl)-7,8-dihydroxypteridine (rxn03237)
trans,cis-Lauro-2,6-dienoyl-CoA (cpd03131): formula C33H50N7O17P3S, charge -4, mass 942.0; SMILES CCCCC/C=C\CC/C=C/C(=O)SCCNC(=O)CCNC(=O)[C@H](O)C(C)(C)COP(=O)([O-])OP(=O)([O-])OC[C@H]1O[C@@H](n2cnc3c(N)ncnc32)[C@H](O)[C@@H]1OP(=O)([O-])[O-]; InChIKey BNPQDIKRZDRREL-GQUYLXGASA-J; KEGG C05279; reaction: cis,cis-3,6-Dodecadienoyl-CoA <=> trans,cis-Lauro-2,6-dienoyl-CoA (rxn03254)
cis,cis-3,6-Dodecadienoyl-CoA (cpd03132): formula C33H50N7O17P3S, charge -4, mass 942.0; SMILES CCCCC/C=C\C/C=C\CC(=O)SCCNC(=O)CCNC(=O)[C@H](O)C(C)(C)COP(=O)([O-])OP(=O)([O-])OC[C@H]1O[C@@H](n2cnc3c(N)ncnc32)[C@H](O)[C@@H]1OP(=O)([O-])[O-]; InChIKey KEPSPLQXVPROMK-ASJCJLDXSA-J; KEGG C05280; reaction: cis,cis-3,6-Dodecadienoyl-CoA <=> trans,cis-Lauro-2,6-dienoyl-CoA (rxn03254)